cyanuric acid degradation I

Organisms with evidence: Paracidovorax citrulli, Rhizobium johnstonii 3841, Pseudomonas sp. ADP, Saccharomyces cerevisiae, Mycosarcoma maydis
Source: MetaCyc
The source copy stores no step order; order and directions below are inferred from shared metabolites.

Reactions in order:
1. cyanuric acid + H2O => 1-carboxybiuret + H+ (EC 3.5.2.15; RXN-20062)
   enzyme: cyanuric acid amidohydrolase [Acidovorax citrulli], encoded by trzD (P0A3V5); inhibited by Zn2+, barbiturate (competitive)
   enzyme: cyanuric acid amidohydrolase [Rhizobium leguminosarum], encoded by atzD (pRL100353)
   enzyme: cyanuric acid amidohydrolase [Pseudomonas sp. ADP], encoded by atzD (AOX63_31675); inhibited by barbiturate (competitive)
2. 1-carboxybiuret + H2O => urea-1,3-dicarboxylate + ammonium (EC 3.5.1.131; RXN-20063)
   enzyme: 1-carboxybiuret hydrolase [Pseudomonas sp. ADP], encoded by atzE (Q936X3), atzG
3. urea-1,3-dicarboxylate + H+ => urea-1-carboxylate + CO2 (RXN-20064)
   no enzyme is linked to this step in the database
4. urea-1-carboxylate + H2O => 2 carbamate + H+ (RXN-20065)
   enzyme: allophanate hydrolase [Pseudomonas sp. ADP], encoded by atzF (Q936X2)
   enzyme: allophanate hydrolase [Rhizobium leguminosarum], encoded by atzF (Q1M8E8)
   enzyme: allophanate hydrolase [Saccharomyces cerevisiae], encoded by DUR1,2 (YBR208C)
5. carbamate + 2 H+ => CO2 + ammonium (EC 4.2.1.104; RXN0-5222; spontaneous)
   enzyme: cyanase [Ustilago maydis], encoded by cyn1 (UMAG_11378)

Genes (7): trzD, atzD, atzE, atzG, atzF, DUR1,2, cyn1

Identifier: PWY-8025
Pathway class: Cyanurate Degradation
Expected taxonomic range: Fungi; Pseudomonadota
